MNXR170867: reaction in the MetaNetX namespace

Reaction: L-arginyl-[ribosomal protein eS6] (MNXM1090974) + 2-oxoglutarate (MNXM1368744) + O2 (MNXM735438) = (3R)-3-hydroxy-L-arginyl-[ribosomal protein eS6] (MNXM1090975) + CO2 (MNXM13) + succinate (MNXM25)
Not balanced or not checked.
Compounds:
- L-arginyl-[ribosomal protein eS6] (MNXM1090974; rheaG:14839)
- 2-oxoglutarate (MNXM1368744; chebi:16810), C5H4O5, charge -2, SMILES O=C([O-])CCC(=O)C(=O)[O-]
- O2 (MNXM735438; chebi:15379), O2, charge 0, SMILES O=O
- (3R)-3-hydroxy-L-arginyl-[ribosomal protein eS6] (MNXM1090975; rheaG:14840)
- CO2 (MNXM13; chebi:16526), CO2, charge 0, SMILES O=C=O
- succinate (MNXM25; chebi:30031), C4H4O4, charge -2, SMILES O=C([O-])CCC(=O)[O-]

The same reaction in each source database:
- Rhea 57160: L-arginyl-[ribosomal protein eS6] + 2-oxoglutarate + O2 = (3R)-3-hydroxy-L-arginyl-[ribosomal protein eS6] + succinate + CO2
